Relations of Homo sapiens SNORD116-5 in Comparative Toxicogenomics Database, through Pathway Commons

SNORD116-5 is affected by benzo[a]pyrene [PMID 27901495]; cyclosporin A [PMID 27989131]; doxorubicin [PMID 29803840].